Organism: Homo sapiens

Regulation collected from pathway and interaction resources:
1. Signalling regulators without a cited paper, each activates [this gene product]: CDC42BPA, MYLK, MYLK2, MYLK3, PPP1R12A, PRKCD [Wang]; ROCK1, ROCK2 [KEGG-MEDICUS, Wang]
2. Signalling regulators without a cited paper, each inhibits [this gene product]: PPP1CA, PPP1CB, PPP1CC [Wang]

Intercellular roles and location: intracellular

Target: MYL11
Identifier: Q96A32
Protein name: Myosin regulatory light chain 11